MNXR154957: Passive Diffusion into Extracellular Space

Reaction: coproporphyrin I (MNXM167473) [side 1] = coproporphyrin I (MNXM167473) [side 2]
Mass and charge balanced. Transport between compartments.
Compounds:
- coproporphyrin I (MNXM167473; chebi:167478), C36H34N4O8, charge -4, SMILES CC1=C2/C=C3\N=C(/C=C4\N/C(=C\C5=N/C(=C\C(=C1CCC(=O)[O-])N2)C(C)=C5CCC(=O)[O-])C(C)=C4CCC(=O)[O-])C(C)=C3CCC(=O)[O-]

The same reaction in each source database:
- BiGG C05769te2 (Passive Diffusion into Extracellular Space): Coproporphyrin I [extracellular] = Coproporphyrin I [cytosol]
- BiGG EX_C05769_e (Exchange of Coproporphyrin I): Coproporphyrin I [model boundary] = Coproporphyrin I [extracellular]
- Rhea 74359: coproporphyrin I(out) = coproporphyrin I(in)
- VMH C05769te2: Coproporphyrin I [cytosol] => Coproporphyrin I [extracellular]
